Reactions and enzymes of one metabolic pathway
1. testosterone + NADP+ = androstenedione + NADPH + H+
   enzyme: 11beta-hydroxysteroid dehydrogenase (EC 1.1.1.146) [Homo sapiens HSD11B1; Mus musculus Hsd11b1; Arabidopsis thaliana HSD1]; estradiol 17alpha-dehydrogenase (EC 1.1.1.148); carbonyl reductase (NADPH) (EC 1.1.1.184) [Homo sapiens CBR1, CBR3, DHRS4; Mus musculus Cbr1, Cbr2, Cbr3, Dhrs4]; alcohol dehydrogenase (NADP+) (EC 1.1.1.2) [Homo sapiens AKR1A1, AKR7A3; Mus musculus Akr1a1; Saccharomyces cerevisiae S288C ADH6, ADH7, YPR1; Escherichia coli K-12 ahr, dkgA, dkgB, gpr, yahK, yeaE, yqhD]; 3(or 17)alpha-hydroxysteroid dehydrogenase (EC 1.1.1.209) [Homo sapiens AKR1C1, AKR1C2, AKR1C4, DHRS9, HSD17B6, RDH16, RDH5; Mus musculus Akr1c21, Dhrs9, Hsd17b6, Rdh16, Rdh5]; 3alpha-hydroxysteroid 3-dehydrogenase (Re-specific) (EC 1.1.1.213); 3alpha(17beta)-hydroxysteroid dehydrogenase (NAD+) (EC 1.1.1.239) [Homo sapiens AKR1C3, HSD17B2, HSD17B8, HSD17B6, HSD17B10; Mus musculus Hsd17b2, Hsd17b8, Hsd17b6, Hsd17b10]; 3alpha-hydroxysteroid 3-dehydrogenase (Si-specific) (EC 1.1.1.50); 3(or 17)beta-hydroxysteroid dehydrogenase (EC 1.1.1.51) [Homo sapiens AKR1C1, AKR1C2, AKR1C4, HSD17B1; Mus musculus Hsd17b1]; 17beta-estradiol 17-dehydrogenase (EC 1.1.1.62) [Homo sapiens AKR1C1, AKR1C2, AKR1C3, AKR1C4, HSD17B11, HSD17B12, HSD17B13, HSD17B1, HSD17B2, HSD17B3, HSD17B7, HSD17B8; Mus musculus Hsd17b11, Hsd17b12, Hsd17b13, Hsd17b1, Hsd17b2, Hsd17b3, Hsd17b7, Hsd17b8, Dhrs11, Hsd17b6, Hsd17b10]; testosterone 17beta-dehydrogenase (NADP+) (EC 1.1.1.64) [Homo sapiens AKR1B15, AKR1C3, HSD17B3; Mus musculus Hsd17b3]
   note: NAD+ (see R01836); natural substrates
   ids: KEGG R01838; MetaCyc 1.1.1.51-RXN,1.1.1.64-RXN; SABIO-RK 1917; BRENDA BR29315
2. testosterone + NADPH + H+ = 5alpha-dihydrotestosterone + NADP+
   enzyme: 3-oxo-5alpha-steroid 4-dehydrogenase (NADP+) (EC 1.3.1.22) [Homo sapiens SRD5A1, SRD5A2, SRD5A3; Mus musculus Srd5a1, Srd5a2, Srd5a3; Arabidopsis thaliana DET2]; 3-oxo-5alpha-steroid 4-dehydrogenase (acceptor) (EC 1.3.99.5)
   note: natural substrates
   ids: KEGG R02497; MetaCyc RXN66-343; SABIO-RK 11551; BRENDA BS258429
3. 5-Androstene-3,17-dione = 4-Androstene-3,17-dione
   enzyme: steroid DELTA-isomerase (EC 5.3.3.1) [Homo sapiens HSD3B1, HSD3B2; Mus musculus Hsd3b1, Hsd3b2, Hsd3b3, Hsd3b6]; glutathione transferase (EC 2.5.1.18) [Homo sapiens GSTT2, GSTA1, GSTA2, GSTA3, GSTA4, GSTA5, GSTK1, GSTM1, GSTM2, GSTM3, GSTM4, GSTM5; Mus musculus Gsta1, Gsta2, Gsta3, Gsta4, Gstk1, Gstm1, Gstm2, Gstm3, Gstm4, Gstm5, Gstm6, Gstm7; Saccharomyces cerevisiae S288C GRX1, GRX2, GTT1, GTT2, GTO1, ECM4, GTO3; Escherichia coli K-12 gstA, gstB, yfcF; Arabidopsis thaliana DHAR1, DHAR2, DHAR3, DHAR4, P42769, GSTF2, GSTF3, GSTF4, GSTF5, GSTF6, GSTF7, GSTF8]
   note: natural substrates
   ids: MetaCyc RXN66-362; SABIO-RK 7930; BRENDA BS1076
4. dehydroepiandrosterone + NAD+ = androst-5-en-3,17-dione + NADH + H+
   enzyme: 3beta-hydroxy-DELTA5-steroid dehydrogenase (EC 1.1.1.145) [Homo sapiens HSD3B1, HSD3B2; Mus musculus Hsd3b1, Hsd3b2, Hsd3b3, Hsd3b6]; 3(or 17)beta-hydroxysteroid dehydrogenase (EC 1.1.1.51) [Homo sapiens AKR1C1, AKR1C2, AKR1C4, HSD17B1; Mus musculus Hsd17b1]
   note: natural substrates
   ids: MetaCyc RXN66-342; SABIO-RK 7900; BRENDA BS257032
5. pregnenolone + reduced [NADPH-hemoprotein reductase] + dioxygen = 17-alpha-hydroxypregnenolone + oxidized [NADPH-hemoprotein reductase] + H2O
   enzyme: steroid 17alpha-monooxygenase (EC 1.14.14.19) [Homo sapiens CYP17A1; Mus musculus Cyp17a1]
   note: natural substrates, generic, protein
   ids: MetaCyc RXN66-340
6. 17-alpha-hydroxypregnenolone + reduced [NADPH-hemoprotein reductase] + dioxygen = 3-beta-hydroxyandrost-5-en-17-one + acetate + oxidized [NADPH-hemoprotein reductase] + H2O + H+
   enzyme: 17alpha-hydroxyprogesterone deacetylase (EC 1.14.14.32) [Homo sapiens CYP17A1; Mus musculus Cyp17a1]
   note: natural substrates, generic, protein
   ids: MetaCyc RXN66-341
Gene names in square brackets are Swiss-Prot proteins with that EC number.

Pathway: androgen biosynthesis (MetaCyc pathway; reactions matched in BKMS-react)